Organism: Homo sapiens
Source: DisGeNet, disease

Members (43):
AKT1, AKT2, ARID1A, ARID1B, ATM, BAP1, BARD1, BRAF, BRCA1, BRCA2, BRIP1, BTK, CASP8, CDKN1B, CHEK2, EP300, ERBB2, ERBB4, ESR1, FGF3, FGF4, FGFR1, FOXA1, GATA3, HERC2, HRAS, INPP4B, KRAS, MAP2K4, MAP3K13, NCOR1, NOTCH1, NOTCH2, PALB2, PBRM1, PDPK1, PIK3CA, PIK3CB, PTEN, RB1, SMARCD1, TBX3, TP53

Category: Breast adenocarcinoma